Pathway figure: Proposed model for the role of ADAP2 in antiviral response
Paper: ArfGAP Domain-Containing Protein 2 (ADAP2) Integrates Upstream and Downstream Modules of RIG-I Signaling and Facilitates Type I Interferon Production. Pradeep Bist, et al. Mol Cell Biol. 2017 Mar 15;37(6):e00537-16. PMC5335504, FIG 9
Candidate Homo sapiens genes, from OCR of the figure and alias matching: TRAF3, IRF3, MAVS, TBK1, ADAP2

Caption: Proposed model for the role of ADAP2 in antiviral response. A cartoon showing the proposed model to explain the mode of action of ADAP2 during RIG-I signaling. The proteins are shown with their domains labeled. The interactions of ADAP2 with individual protein are specifically marked at their experimentally identified sites of interaction, except for TRAF3. (A) In uninfected cells, ADAP2 is not in complex with any other protein of PRR signaling pathway. (B) Upon viral infection, two independent events will happen: (i) sensing of virus by RIG-I activates and induces polymerization of MAVS, and (ii) ADAP2 forms a complex with TRAF3, NEMO, TBK1 and IRF3, triggered by signal-1. This will bring IRF3 in proximity to TBK1. (C) In the later stages of viral infection, ADAP2-NEMO-TBK1-IRF3 complex will bind to polymerized MAVS, likely triggered by an unidentified signal-2. This will activate TBK1 to phosphorylate IRF3. KBD, kinase binding domain; KD, kinase domain; CC, coiled coil; ULD, ubiquitin like domain; IAD, IRF association domain; DBD, DNA binding domain; CARD, caspase activation and recruitment domain.
